Losartan (cpd04353) in ModelSEED biochemistry

formula C22H22ClN6O, charge -1, mass 422.0; SMILES CCCCc1nc(Cl)c(CO)n1Cc1ccc(-c2ccccc2-c2nn[n-]n2)cc1; InChIKey MDMTUGIZSFHDIC-UHFFFAOYSA-N

Synonyms: 5-(4'-{[2-butyl-4-chloro-5-(hydroxymethyl)-1H-imidazol-1-yl]methyl}[biphenyl]-2-yl)tetrazol-1-ide

KEGG C07072; ChEBI 149504

Consumed in:
- UDPglucuronate + Losartan <=> UDP + losartan-1-N-beta-D-glucuronide (rxn55519)
- UDPglucuronate + Losartan <=> UDP + losartan-2-N-beta-D-glucuronide (rxn55520)